Type: synthetic organic

Targets:
- AXL receptor tyrosine kinase [AXL] (inhibitor, inhibition; pIC50 8.1; human; PMID 39283694)
- MER proto-oncogene, tyrosine kinase [MERTK] (inhibitor, inhibition; pIC50 8.4; human; PMID 39283694)
- TYRO3 protein tyrosine kinase [TYRO3] (inhibitor, inhibition; pIC50 6.3; human; PMID 39283694)

Ligand: A-910